RHEA:15877: pyridoxamine-phosphate transaminase

Enzyme classification: EC 2.6.1.54, pyridoxamine-phosphate transaminase
Equation: pyridoxamine 5'-phosphate + 2-oxoglutarate = pyridoxal 5'-phosphate + D-glutamate
Participants:
- pyridoxamine 5'-phosphate [pyridoxamine 5'-phosphate(1−)]: CHEBI:58451; formula C8H12N2O5P, charge -1; SMILES Cc1ncc(COP(=O)([O-])[O-])c(C[NH3+])c1O
- 2-oxoglutarate [2-oxoglutarate(2−)]: CHEBI:16810; formula C5H4O5, charge -2; SMILES O=C([O-])CCC(=O)C(=O)[O-]
- pyridoxal 5'-phosphate [pyridoxal 5'-phosphate(2−)]: CHEBI:597326; formula C8H8NO6P, charge -2; SMILES Cc1ncc(COP(=O)([O-])[O-])c(C=O)c1O
- D-glutamate [D-glutamate(1−)]: CHEBI:29986; formula C5H8NO4, charge -1; SMILES [NH3+][C@H](CCC(=O)[O-])C(=O)[O-]
Reaction SMILES (left to right): CC1=C(O)C(C[NH3+])=C(COP(=O)([O-])[O-])C=N1.O=C([O-])CCC(=O)C(=O)[O-]>>[H]C(=O)C1=C(COP(=O)([O-])[O-])C=NC(C)=C1O.[NH3+][C@H](CCC(=O)[O-])C(=O)[O-]
Status: approved, chemically balanced.
Gene Ontology function: GO:0019163 pyridoxamine-phosphate:2-oxoglutarate transaminase activity
Cross-references: EcoCyc PYRDAMPTRANS-RXN; MetaCyc PYRDAMPTRANS-RXN; KEGG R01580
Comment: Published in: "Studies on vitamin B6 metabolism in microorganisms. Part X. Further purification and characterization of pyridoxamine 5'-phosphate-alpha-ketoglutarate transaminase from Clostridium kainantoi." Tani, Y., Ukita, M. and Ogata, K. Agric. Biol. Chem. 36,181-188, 1972.
